cdk regulation of dna replication

Organism: Homo sapiens
Source: BioCarta (as imported by the Pathway Interaction Database) mcmpathway

Outcomes:
- regulation of DNA replication initiation: activators (+): ORC/CDC6/CDT1/Mcm2-7/SCF
- regulation of DNA replication initiation: negative regulators: ORC/CDC6/CDT1/Cyclin E/CDK2/p27

Steps (the source gives no order; links and order are inferred where one step's product is used by another):

(1) Complex assembly
Inputs: ORC [nucleus] + CDT1 + CDC6 [nucleus]
Outputs: ORC/CDC6/CDT1 [nucleus]
Where:
  ORC = complex of ORC3L, ORC5L, ORC6L, ORC4L, ORC1L, ORC2L
  ORC/CDC6/CDT1 = complex of ORC3L, ORC5L, ORC6L, ORC4L, CDT1, ORC1L, ORC2L, CDC6
Followed by: step 5, step 2

(2) Complex assembly
Inputs: Mcm2-7 + ORC/CDC6/CDT1
Outputs: ORC/CDC6/CDT1/Mcm2-7
Location: nucleus
Where:
  Mcm2-7 = complex of MCM7, MCM6, MCM5, MCM2, MCM3, MCM4
  ORC/CDC6/CDT1/Mcm2-7 = complex of ORC3L, MCM7, ORC5L, ORC6L, MCM6, MCM5, ORC4L, MCM2, MCM3, CDT1, ORC1L, ORC2L, CDC6, MCM4
Followed by: step 3

(3) Complex assembly
Inputs: SCF (KITLG) + ORC/CDC6/CDT1/Mcm2-7
Outputs: ORC/CDC6/CDT1/Mcm2-7/SCF
Location: nucleus
Where:
  ORC/CDC6/CDT1/Mcm2-7/SCF = complex of ORC3L, MCM7, ORC5L, ORC6L, MCM6, MCM5, SCF (KITLG), ORC4L, MCM2, MCM3, CDT1, ORC1L, ORC2L, CDC6, MCM4
Followed by: regulation of DNA replication initiation

(4) Complex assembly
Inputs: p27 (CDKN1B) + Cyclin E/CDK2
Outputs: Cyclin E/CDK2/p27
Location: nucleus
Where:
  Cyclin E/CDK2 = complex of Cyclin E (CCNE1), CDK2
  Cyclin E/CDK2/p27 = complex of p27 (CDKN1B), Cyclin E (CCNE1), CDK2
Followed by: step 5

(5) Complex assembly
Inputs: ORC/CDC6/CDT1 + Cyclin E/CDK2/p27
Outputs: ORC/CDC6/CDT1/Cyclin E/CDK2/p27
Location: nucleus
Where:
  ORC/CDC6/CDT1/Cyclin E/CDK2/p27 = complex of ORC3L, p27 (CDKN1B), ORC5L, Cyclin E (CCNE1), ORC6L, ORC4L, CDT1, ORC1L, ORC2L, CDC6, CDK2
Followed by: regulation of DNA replication initiation

Genes (18): CCNE1, CDC6, CDK2, CDKN1B, CDT1, KITLG, MCM2, MCM3, MCM4, MCM5, MCM6, MCM7, ORC1, ORC2, ORC3, ORC4, ORC5, ORC6